L-fucose metabolism in Salmonella gallinarum (strain 287/91 / NCTC 13346)

Class: Carbohydrate metabolism

Member: L-fucose mutarotase, gene fucU (SG2888), UniProt B5RDV6, EC 5.1.3.29
  alpha-L-fucose = beta-L-fucose [RHEA:25580]
  Location: Cytoplasm
  Evidence for the pathway: by sequence model
